Sex Determination in Honeybees: Two Separate Mechanisms Induce and Maintain the Female Pathway
Sex Determination in Honeybees: Two Separate Mechanisms Induce and Maintain the Female Pathway. Tanja Gempe, et al. PLoS Biol. 2009 Oct;7(10):e1000222. PMC2758576, F7

(A) Model for the honeybee sex determination pathway that controls both soma and germ cells. The heterozygous or homo-/hemizygous state of the csd gene determines whether Csd protein is active. Active Csd proteins, derived from different csd alleles in females, are splicing factors that direct the processing into female fem mRNAs. Female fem mRNAs (femF) are producing active Fem proteins that are required to mediate the splicing of Am-dsx pre-mRNA into the female mRNAs. The Fem protein has an additional positive feedback activity that directs the processing of femF mRNAs. Inactive CSD proteins, when derived from homo- or hemizygous csd alleles, result in a splicing of the fem and dsx transcripts, which is the default male state (femM, Am-dsxM). (B) Model for the sex determination pathway in Ceratitis capitata ,. The presence or absence of an unidentified factor M determines sex. In the absence of M the maternal provided Cc-tra gene product establishes an autoregulative loop in which Cc-Tra protein mediates the production of female Cc-tra mRNA. The Cc-Tra protein directs the splicing of Cc-dsx pre-mRNA into the female mode. The presence of M impairs the positive autoregulative loop of the Cc-tra gene products producing a default splicing pattern of Cc-tra transcripts, the male pre-mRNA. The male Cc-dsx mRNA is produced by default. (C) Simplified view of the somatic sex determination hierarchy in D. melanogaster . The X∶A ratio determines whether Sxl is activated. Sxl protein in females is a splicing factor that directs the splicing of tra pre-mRNA into the female mode, resulting in the production of active Tra protein in females. Tra protein mediates the processing of female dsx mRNAs. In the absence of Sxl protein all these regulatory decisions do not occur and the male dsxM is produced by default. The male and female dsx transcripts encode sex-specific transcription factors that have several target genes and are involved in various aspects of sexual differentiation. (D) The evolutionary relationship of the species used in the comparison with their approximate time scale of divergence.

Text mining of the figure suggests these Drosophila melanogaster genes: sx, On, Off, Sxl, tra, dsx, ago
